Reaction: ATP [side 1] + L-tryptophan [side 2] = ADP [side 1] + L-tryptophan [side 1]
Not balanced or not checked. Transport between compartments.

The same reaction in each source database:
- ModelSEED: ATP [inside] + L-Tryptophan [outside] = ADP [inside] + L-Tryptophan [inside]

Names: JM_Cre_638

Source identifiers: ModelSEED rxn34119
MetaNetX MNXR180568
